MNXR121312: reaction in the MetaNetX namespace

Reaction: an aminated amino group donor (MNXM4466) + 4-dedimethylamino-4-oxo-anhydrotetracycline (MNXM735056) = a deaminated amine donor + 4-amino-4-dedimethylamino-anhydrotetracycline (MNXM735051)
Not balanced or not checked.
Compounds:
- an aminated amino group donor (MNXM4466; metacycM:Aminated-Amine-Donors), H6N*, charge 1, SMILES [H][*]([H])([H])[N+]([H])([H])[H]
- 4-dedimethylamino-4-oxo-anhydrotetracycline (MNXM735056; chebi:132737), C20H14NO8, charge -1, SMILES CC1=C2C=CC=C(O)C2=C(O)C2=C1C[C@H]1C(=O)C([O-])=C(C(N)=O)C(=O)[C@@]1(O)C2=O
- a deaminated amine donor (named as in the source reaction)
- 4-amino-4-dedimethylamino-anhydrotetracycline (MNXM735051; chebi:133697), C20H18N2O7, charge 0, SMILES CC1=C2C[C@H]3[C@H]([NH3+])C([O-])=C(C(N)=O)C(=O)[C@@]3(O)C(=O)C2=C(O)C2=C(O)C=CC=C12
EC numbers: 2.6.1.M2

The same reaction in each source database:
- MetaCyc RXN-17979: an aminated amino group donor + 4-dedimethylamino-4-oxoanhydrotetracycline <=> a deaminated amino group donor + 4-amino-4-de(dimethylamino)anhydrotetracycline
- ModelSEED rxn42948: 4-Dedimethylamino-4-oxo-anhydrotetracycline + Aminated-Amine-Donors = 4-Dedimethyl-6-dehydro-anhydrotetracycline + Deaminated-Amine-Donors
